Dnajc10 (MGI:MGI:1914111)
Organism: Mus musculus
Type: Gene Ontology causal activity model

Other statements:
- Dnajc10 (located in endoplasmic reticulum) [sequence orthology: PMID 12411443]